Organism: Pelotomaculum thermopropionicum (strain DSM 13744 / JCM 10971 / SI)

Sub-pathway: AMP from IMP
Step 1 of 2: Adenylosuccinate synthetase, gene purA (PTH_2883), UniProt A5CY74, EC 6.3.4.4
  IMP + L-aspartate + GTP = N(6)-(1,2-dicarboxyethyl)-AMP + GDP + phosphate + 2 H(+) [RHEA:15753]
  Cofactors: Mg(2+)
  Location: Cytoplasm
  Function: Plays an important role in the de novo pathway of purine nucleotide biosynthesis. Catalyzes the first committed step in the biosynthesis of AMP from IMP.
  Evidence for the pathway: by sequence model

Pathway: AMP biosynthesis via de novo pathway (purine metabolism) in Pelotomaculum thermopropionicum (strain DSM 13744 / JCM 10971 / SI).
